Organism: Homo sapiens
Source: CPAD, pathway

Members (4):
- CAMP, GKN2, IFNB1, SOCS1

Category: Jak-STAT signaling pathway